Clathrin complex
Organism: Saccharomyces cerevisiae S288C
Complex Portal accession: CPX-1616
Assembly: Heterohexamer

Building block of the polyhedral coat of coated pits and vesicles, forming a polymeric mechanical scaffold on the vesicle surface. Clathrin-coated vesicles participate in selective protein transport processes from the plasma membrane and the Golgi complex, including endocytosis, sorting of newly made lysosomal proteins, secretory granule formation and localization of certain Golgi membrane proteins.

Properties: The three clathrin heavy chains and three clathrin light chains are organized into a symmetrical three-legged structure called a triskelion. CLC1 has a central heptad repeat and a C-terminal helical domain that interact with the CHC1 proximal domain and the trimerization helices, respectively. CLC1 increases the rigidity of CHC1 cages.

Gene Ontology: structural molecule activity (GO:0005198); clathrin coat assembly (GO:0048268); clathrin complex (GO:0071439)

Components:
CLC1 (Clathrin light chain, UniProt P17891), 3 copies
CHC1 (Clathrin heavy chain, UniProt P22137), 3 copies

Evidence: physical interaction evidence used in manual assertion (ECO:0000353); intact:EBI-16747190